Reaction: PMF (MNXM01) [side 1] + 2-deoxy-D-glucose 6-phosphate (MNXM730537) [side 1] = PMF (MNXM01) [side 2] + 2-deoxy-D-glucose 6-phosphate (MNXM730537) [side 2]
Mass and charge balanced. Transport between compartments.

The same reaction in each source database:
- ModelSEED: H+ [outside] + 2-Deoxy-D-glucose 6-phosphate [outside] = H+ [inside] + 2-Deoxy-D-glucose 6-phosphate [inside]

Names: 2-Deoxy-D-Glucose 6-Phosphate transport in via proton symport

Source identifiers: ModelSEED rxn05727
MetaNetX MNXR135013
